Ecto-NTDases and transporters involved in purine salvage pathway of Leishmania parasite along with key purine metabolic enzymes
Dependence of Leishmania parasite on host derived ATP: an overview of extracellular nucleotide metabolism in parasite. Kashika Arora, et al. J Parasit Dis. 2019 Mar;43(1):1-13. PMC6423245, F2

Overview of ecto-NTDases and transporters involved in purine salvage pathway of Leishmania parasite along with key purine metabolic enzymes. ADO adenosine; GUO guanosine; INO inosine; PYR pyrimidine; Pi inorganic phosphate; LdNT Leishmania donovani nucleoside transporter; Pu purine; HGPRT hypoxanthine–guanine phosphoribosyl transferase; XPRT xanthine phosphoribosyl transferase; APRT adenine phosphoribosyl transferase; AK adenosine kinase; AAH adenine aminohydrolase
